Collagen type IV trimer variant 1
Organism: Bos taurus
Complex Portal accession: CPX-3107
Also called: Type IV collagen variant 1
Assembly: Heterotrimer

Basement membranes are formed by a fine network of collagen IV fibres that are laced together and entrap large associated molecules.

Properties: This assembly process requires lateral interactions between triple helices at two levels. In the short N-terminal triple-helical 7S domain, four triple helical domains from four different molecules assemble head to tail to form the structure known as a spider whose legs are made of a long triple helical region made of several triple helical domains interrupted by short nontriple helical sequences. In the tissue the molecules interact laterally by this region in a staggered fashion. Finally, interactions of nontriple helical COOH-terminal NC1 domains (IPR001442) to form dimers are responsible for tail-to-tail binding of type IV molecules.

Gene Ontology: collagen type IV trimer (GO:0005587); collagen fibril organization (GO:0030199); extracellular matrix structural constituent (GO:0005201)

Components:
- COL4A1 (Collagen alpha-1(IV) chain, UniProt Q7SIB2), 2 copies
- COL4A2 (Collagen alpha-2(IV) chain (Fragment), UniProt Q7SIB3), 1 copy

PDB structures: 1m3d
Evidence: physical interaction evidence used in manual assertion (ECO:0000353)
References: PMID 1916105, PMID 17876790, PMID 11970952, PMID 29853175